Organism: Homo sapiens

Steps in order:

Reaction 1: atRAL can spontaneously react with PE to form NRPE
atRAL [photoreceptor disc membrane] + PE [photoreceptor disc membrane] → NRPE [photoreceptor outer segment membrane]
In the disc membranes of photoreceptor outer segments, all-trans-retinal (atRAL) can spontaneously and reversibly react with phosphatidiylethanolamine (PE, cephalin; a phospholipid found in in membranes) to form a Schiff base product, N-retinylidene-phosphatidylethanolamine (NRPE) (Poincelot et al. 1969, Parish et al. 1998, Mata et al. 2000). Then, either NRPE is "flipped" over to the cytoplasmic side of disc membranes by ABCA4 where it can dissociate (thus releasing atRAL to re-enter the retinoid cycle) or it can condense with another atRAL to form a toxic diretinal compound. The route taken is determined by whether a functional ABCA4 protein is present or not.
Where:
  atRAL = all-trans-retinal
  PE = phosphatidylethanolamine zwitterion
  NRPE = N-retinylidenephosphatidylethanolamine
References, PMID: 10852960, 9843937, 5763079
Follows, from another pathway: NRPE dissociates to atRAL and PE
Followed by: step 2
Leads on, in another pathway, to: NRPE is a substrate for ABCA4

Reaction 2: NRPE condenses with atRAL to form A2PE
atRAL [photoreceptor disc membrane] + NRPE [photoreceptor outer segment membrane] → A2PE [photoreceptor outer segment membrane] + H2O [cytosol]
A phosphatidyl-pyridinium bisretinoid compound, A2PE, is formed through condensation of N-retinylidene-PE (NRPE) and a second all-trans-retinol (atRAL) molecule (Parish et al. 1998, Mata et al. 2000). This most likely happens when atRAL is abundant.
Where:
  A2PE = N-retinylidene-N-retinylphosphatidylethanolamine
References, PMID: 10852960, 9843937
Followed by: step 3

Reaction 3: A2PE hydrolyses to A2E
A2PE [photoreceptor outer segment membrane] + H2O [cytosol] → PA [cytosol] + A2E [photoreceptor outer segment membrane]
Enzyme or catalyst: NAPEPLD [photoreceptor outer segment membrane], N-acylphosphatidylethanolamine-specific phospholipase D activity (EC 3.1.4.54)
The outer segment of photoreceptor cells is shed every 10-14 days to be completely replaced. The shed material is phagocytosed and transferred to the retinal pigment epithelium (RPE). Diretinoid-pyridinium-phosphatidylethanolamine (A2PE) can be hydrolysed to diretinoid-pyridinium-ethanolamine (A2E), a prominent constituent of lipofuscin (the material deposited in retinal tissue which accumulates over time and is implicated in macular degeneration). Evidence suggests this happens before transfer to RPE cells as part of the phagocytosed outer segment. A2E has been detected in outer segments (Ben-Shabat et al. 2002) and an N-acyl-phosphatidylethanolamine-hydrolyzing phospholipase D (NAPEPLD) activity detected in rat, mouse and human proteins (Okamoto et al. 2004, Ueda et al. 2005, Wang et al. 2006). This activity has been shown to hydrolyse A2PE to A2E in bovine outer segments before phagocytosis and transfer to RPE cells, suggesting A2PE is hydrolysed to A2E in photoreceptor outer segment membranes (Sparrow et al. 2003, Salvador & Giusto 1998).
Where:
  PA = phosphatidate(2-)
  A2E = N-retinylidene-N-retinylethanolamine
References, PMID: 14634025, 16527816, 14611934, 9778132, 11756445, 15949819
Followed by: step 4

Reaction 4: A2E is phagocytosed
A2E [photoreceptor outer segment membrane] → A2E [phagolysosome]
Early experiments in frog and other species determined that the outer segments of photoreceptors are renewed by phagocytosis and transfer to retinal pigment eplithelial (RPE) cells for processing. A2E, formed in disc membranes of outer segments, is taken along with the phagolysosome (Young 1967, Young & Bok 1969, Katz et al. 1986). Here, for simplicity, only A2E is shown in the phagolysosome.
References, PMID: 6033942, 5792328, 3792460
Followed by: step 5

Reaction 5: A2E translocates to RPE cells
A2E [phagolysosome] → A2E [cytosol]
Once photoreceptor outer segments are phagocytosed, inclusive of A2E, they are delivered to retinal pigment epithelial (RPE) cells for disposal. However, A2E has been shown to be resistant to any sort of degradative enzyme thus accumulates in the RPE. The relationship between lipofuscin accumulation and retinal degeneration is illustrated by Stargardt disease type 1 (STGD1, MIM:248200) (Allikmets et al. 1997).
References, PMID: 9054934

Members (1): NAPEPLD

Name of the pathway: Biosynthesis of A2E, implicated in retinal degradation
Reactome R-HSA-2466712

Parent pathway: Retinoid cycle disease events

Lipofuscin is a yellow-brown pigment grain composed mainly of lipids but also sugars and certain metals. Accumulation of lipofuscin is associated with degenerative diseases such as Alzheimer's disease, Parkinson's disease, chronic obstructive pulmonary disease and retinal macular degeneration.
A prominent component of lipofuscin in retinal pigment epithelial (RPE) cells is the bisretinoid A2E (di-retinoid-pyridinium-ethanolamine), the end-product of the condensation of 2 molecules of all-trans-retinal (atRAL) and phosphatidylethanolamine (PE) in photoreceptor outer disc membranes. Once formed, A2E is phagocytosed, together with outer segments (Kevany & Palczewski 2010), to RPE where it accumulates. There is no evidence as yet to indicate that A2E can be catabolised (Sparrow et al. 2012, Sparrow et al. 2010). A simplified biosynthetic pathway for A2E is described here.
References, PMID: 22209824, 19666736, 20134024